Reaction: GD1b (homo sapiens) + N-acetyl-beta-neuraminate = GT1b (homo sapiens) + H2O
Not balanced or not checked.

The same reaction in each source database:
- BiGG: N-Acetylneuraminate + GD1b (homo sapiens) = H2O H2O + GT1b (homo sapiens)

Names: Sialidase, Cytosol (Neu2); Sialidase, Plasma Membrane (Neu3)

Source identifiers: BiGG NEU23, BiGG NEU34e
MetaNetX MNXR159769
